Current Progress on Neuroprotection Induced by Artemisia, Ginseng, Astragalus, and Ginkgo Traditional Chinese Medicines for the Therapy of Alzheimer's Disease
Current Progress on Neuroprotection Induced by Artemisia, Ginseng, Astragalus, and Ginkgo Traditional Chinese Medicines for the Therapy of Alzheimer's Disease. Qin Li, et al. Oxid Med Cell Longev. 2022;2022:3777021. PMC9213169, F2

The neuroprotective effect of TCMs on AD through protein phosphorylation by the PI3K/Akt/mTOR pathway. Artemisinin, Astragaloside IV, ginsenoside Rb1, and 20(s)-protopanaxadiol activated PI3K/Akt kinases which in turn blocked downstream the activation of GSK-3β and reduced the content of p-tau in AD.

Automatic matches of the figure's words to Mus musculus gene names (unchecked): oh, Rb1, Mtor, Ad
